Relations of Homo sapiens LGMN in Comparative Toxicogenomics Database, through Pathway Commons
Gene-to-gene relations here were derived automatically, often by joining two papers through a shared chemical. They need not mean that one gene acts on the other.

LGMN has its expression controlled by INS [PMID 28628672].
LGMN has its state changed by OGA.
LGMN is affected by 2,2',4,4'-Tetrabromodiphenyl ether [PMID 23146750, 31675489]; 2,3,7,8-tetrachlorodibenzodioxine [PMID 21215274, 23152189, 33387578]; 2,4-dibromophenyl 2,4,6-tribromophenyl ether [PMID 31675489]; 3,3',5,5'-tetrabromobisphenol A [PMID 31675489]; 3-isobutyl-1-methyl-7H-xanthine [PMID 28628672]; 4,4'-sulfonyldiphenol [PMID 31601247, 34186270]; Arsenic Trioxide [PMID 15725085]; Lactic Acid [PMID 30851411]; N(alpha)-methyl-L-tryptophan [PMID 31054353]; S-(1,2-dichlorovinyl)-L-cysteine [PMID 35811015]; acrolein [PMID 32699268]; acrylamide [PMID 32763439]; aflatoxin B1 [PMID 30157460]; alpha-pinene [PMID 32699268]; aristolochic acid A [PMID 33212167]; benzo[a]pyrene [PMID 27901495]; benzo[a]pyrene diol epoxide I [PMID 20382639]; beta-naphthoflavone [PMID 32858204]; bisphenol A [PMID 31601247, 31675489, 34186270]; bisphenol F [PMID 28628672, 34186270]; cadmium dichloride [PMID 24527689]; cisplatin [PMID 27392435]; cobalt dichloride [PMID 19320972, 22941251]; decabromodiphenyl ether [PMID 31675489]; deguelin [PMID 33512557].
LGMN is affected by dexamethasone [PMID 28628672]; enzyme inhibitor [PMID 23301498]; fonofos [PMID 22847954]; indometacin [PMID 28628672]; ivermectin [PMID 32959892]; lipopolysaccharide [PMID 27339419, 35811015]; ozone [PMID 32699268]; paracetamol [PMID 17562736, 22230336, 25458485, 29067470, 33387578]; parathion [PMID 22847954]; rotenone [PMID 23186747, 33512557]; silicon dioxide [PMID 25895662]; sodium dichromate [PMID 17685462]; temozolomide [PMID 31758290]; terbufos [PMID 22847954]; triclosan [PMID 30510588]; urethane [PMID 28818685]; valproic acid [PMID 15901671, 23179753, 25979313, 27188386, 29154799]; volatile organic compound [PMID 32699268].